iLJ478: Reactions with no subsystem
Organism: Thermotoga maritima MSB8
3 reactions and 2 genes.

1. Deoxycytidine deaminase, EC 3.5.4.5
   Deoxycytidine + H2O + H+ -> Deoxyuridine + Ammonium  (cytosol)
   Genes: TM0846

2. Glutamate dehydrogenase (NAD), EC 1.4.1.3, 1.4.1.2, 1.4.1.4
   L-Glutamate + H2O + NAD+ <-> 2-Oxoglutarate + 2 H+ + NADH + Ammonia  (cytosol)

3. Glutamate dehydrogenase  NAD, EC 1.4.1.3, 1.4.1.2, 1.4.1.4
   L-Glutamate + H2O + NAD+ <-> 2-Oxoglutarate + H+ + NADH + Ammonium  (cytosol)
   Genes: TM1015